Fbxo43 (MGI:MGI:1926053)
GO-CAM causal activity model. Organism: Mus musculus.

Annotated activities:
- Fbxo43 acts causally upstream of or within negative regulation of meiotic nuclear division [PMID 20724447]
- Fbxo43 acts causally upstream of or within negative regulation of protein catabolic process [PMID 16966421]
- Fbxo43 acts causally upstream of or within regulation of meiotic nuclear division [PMID 16456547]
- Fbxo43 has protein binding; input Cdc20 [PMID 16456547]
Other statements:
- Fbxo43 (located in nucleus (part of oocyte)) [PMID 20724447]